Equation: calciol + 2 reduced [2Fe-2S]-[ferredoxin] + O2 + 2 H(+) = calcidiol + 2 oxidized [2Fe-2S]-[ferredoxin] + H2O
Left side:
- calciol: CHEBI:28940; formula C27H44O, charge 0; SMILES C=C1CC[C@H](O)C/C1=C/C=C1\CCC[C@]2(C)[C@@H]([C@H](C)CCCC(C)C)CC[C@@H]12
- O2 [dioxygen]: CHEBI:15379; formula O2, charge 0; SMILES O=O
- 2 x reduced [2Fe-2S]-[ferredoxin]: GENERIC:10001; reactive part [2Fe-2S](1+) (CHEBI:33738)
- 2 x H(+) [hydron]: CHEBI:15378; formula H, charge 1; SMILES [H+]
Right side:
- calcidiol: CHEBI:17933; formula C27H44O2, charge 0; SMILES C=C1CC[C@H](O)C/C1=C/C=C1\CCC[C@]2(C)[C@@H]([C@H](C)CCCC(C)(C)O)CC[C@@H]12
- H2O [water]: CHEBI:15377; formula H2O, charge 0; SMILES O
- 2 x oxidized [2Fe-2S]-[ferredoxin]: GENERIC:10000; reactive part [2Fe-2S](2+) (CHEBI:33737)
Reaction SMILES (left to right): [H][C@@]12CC[C@]([H])([C@H](C)CCCC(C)C)[C@@]1(C)CCC/C2=C\C=C1\C[C@@H](O)CCC1=C.S1[Fe]S[Fe+]1.S1[Fe]S[Fe+]1.O=O.[H+].[H+]>>[H][C@@]12CC[C@]([H])([C@H](C)CCCC(C)(C)O)[C@@]1(C)CCC/C2=C\C=C1\C[C@@H](O)CCC1=C.S1[Fe+]S[Fe+]1.S1[Fe+]S[Fe+]1.[H]O[H]
Status: approved, chemically balanced.

Enzymes curated in Swiss-Prot (1 proteins, 1 organisms):
- Streptomyces griseolus: cyp105A1 (P18326; experimental; PMID:15207715, PMID:18314962, PMID:18937506)

Literature: PMID:15207715, PMID:18937506, PMID:18314962

Enzyme classification: EC 1.14.15.22, vitamin D 1,25-hydroxylase
Cross-references: MetaCyc RXN-18214; KEGG R11458
Rhea entry RHEA:50696.
